wuzi yanzong
Rattus norvegicus, Comparative Toxicogenomics Database, MeSH C528421

Interactions in context:
- wuzi yanzong analog inhibits the reaction [Lipopolysaccharides results in increased phosphorylation of AKT1 protein] (PMID 21893401)
- wuzi yanzong analog inhibits the reaction [Lipopolysaccharides results in increased phosphorylation of CHUK protein] (PMID 21893401)
- wuzi yanzong analog inhibits the reaction [Lipopolysaccharides results in increased phosphorylation of IKBKB protein] (PMID 21893401)
- wuzi yanzong analog inhibits the reaction [Lipopolysaccharides results in increased phosphorylation of NFKBIA protein] (PMID 21893401)
- wuzi yanzong analog inhibits the reaction [Lipopolysaccharides results in increased expression of NOS2 protein] (PMID 21893401)
- wuzi yanzong analog inhibits the reaction [[Lipopolysaccharides results in increased expression of NOS2 protein] which results in increased chemical synthesis of Nitric Oxide] (PMID 21893401)
- wuzi yanzong analog inhibits the reaction [Lipopolysaccharides results in increased expression of PTGS2 protein] (PMID 21893401)
- wuzi yanzong analog inhibits the reaction [[Lipopolysaccharides results in increased expression of PTGS2 protein] which results in increased chemical synthesis of Dinoprostone] (PMID 21893401)
